Operon: ylbF to ylbI operon
Species: Bacillus subtilis 168
Database: SubtiWiki

Genes in order:
1. ylbF
2. ylbG (BSU_15000): unknown
3. ylbH (BSU_15010): unknown
4. ylbI
